Effects of Dot1L inhibition in influenza virus infected cells
Interferon-β Stimulation Elicited by the Influenza Virus Is Regulated by the Histone Methylase Dot1L through the RIG-I-TRIM25 Signaling Axis. Laura Marcos-Villar, et al. Cells. 2020 Mar;9(3):732. PMC7140698, F9

The effects of Dot1L inhibition in influenza virus infected cells. (A) Influenza virus infection stimulates the production of inflammatory cytokines and type I interferon through the RIG-I signaling pathway. The NS1 protein interacts with TRIM25 and partly counteracts IFN signaling. (B) In Dot1L-inhibited and infected cells, there is a decrease of TRIM25 expression that elicited impaired RIG-I ubiquitination, RIG-I-MAVS association, and NF-κB and IRF3 activation. The production of inflammatory cytokines and type IFN are reduced, which decreases the antiviral response activating virus replication.

Text mining of the figure suggests these Homo sapiens genes: DOT1L, CTD, TRIM25, MAVS, TBK1, IRF3
Text mining of the figure suggests these Mus musculus genes: Dot1l, Trim25, Mavs, Tbk1, Irf3, H2
